A drug

[Properties]
Formula: C14H19BCl2N2O4
Exact mass: 360.0815
Mol weight: 361.03

[Efficacy]
Antineoplastic, Proteasome inhibitor

[Targets]
PSMB5

[Pathways of the targets]
Proteasome (hsa03050)

[Class]
Antineoplastic
DG03134  Proteasome inhibitor

The drug described above: Ixazomib (USAN)
KEGG drug D10130

[Classification]
Anatomical Therapeutic Chemical (ATC) classification > L ANTINEOPLASTIC AND IMMUNOMODULATING AGENTS > L01 ANTINEOPLASTIC AGENTS > L01X OTHER ANTINEOPLASTIC AGENTS > L01XG Proteasome inhibitors > L01XG03 Ixazomib
Drug groups > Antineoplastic > DG03134  Proteasome inhibitor > DG01269  Ixazomib
Target-based classification of drugs > Peptidases and inhibitors > Threonine peptidases > Proteasome family > PSMB5

[Comment]
Peptide boronic acid analog
Ixazomib inhibits the chymotrypsin-like subunit (beta 5) of the 20S proteasome reversibly.
ATC code: L01XG03
Chemical structure group: DG01269
Product (DG01269): D10131<JP/US>

[Cross-references]
CAS: 1072833-77-2
PubChem: 135626848
PDB-CCD: 6V8[PDBj]
